Kinetic measurements of one enzymatic reaction
Mus musculus: 3(or 17)alpha-hydroxysteroid dehydrogenase (EC 1.1.1.209), Akr1c21 (Q91WR5). Source: Characterization of two isoforms of mouse 3(17)alpha-hydroxysteroid dehydrogenases of the aldo-keto reductase family (PMID 15577209).
  - forward direction; tissue kidney; rate law Michaelis-Menten; recombinant; pH 7, 25 °C; concentration(NADPH) 0.0001 M, kcat/Km(3beta-Hydroxyandrost-5-en-17-one 3-sulfate) 2e+05 M^-1 s^-1, Km(3beta-Hydroxyandrost-5-en-17-one 3-sulfate) 3e-07 M, kcat 0.06 s^-1
  - forward direction; tissue kidney; rate law Michaelis-Menten; recombinant; pH 7, 25 °C; kcat 0.08 s^-1, kcat/Km(3beta-Hydroxyandrost-5-en-17-one 3-sulfate) 2e+05 M^-1 s^-1, Km(3beta-Hydroxyandrost-5-en-17-one 3-sulfate) 4e-07 M, concentration(NADPH) 0.0001 M

Reaction: H+ + NADPH + 3beta-Hydroxyandrost-5-en-17-one 3-sulfate <-> NADP+ + 3beta,17alpha-Dihydroxyandrost-5-ene sulfate (SABIO-RK)